Therapy for fibrodysplasia ossificans progressive (FOP)
Role of Signal Transduction Pathways and Transcription Factors in Cartilage and Joint Diseases. Riko Nishimura, et al. Int J Mol Sci. 2020 Feb;21(4):1340. PMC7072930, Figure 2

Potential therapy for fibrodysplasia ossificans progressive (FOP). A gain-of-function mutation of ACVR1 (mutACVR1) induces ENPP2 expression by activating the Smad pathway. Activin A functions as a ligand of the mutant ACRV1. Secreted ENPP2 stimulates mTOR signaling, consequently causing FOP. mTOR signaling suppresses the effect of mutant ACRV1.

Text mining of the figure suggests these Homo sapiens genes: ENPP2, MTOR, SMAD4, SMAD5, SMAD1
